Carbofuran
Oncorhynchus kisutch, Comparative Toxicogenomics Database, MeSH D002235

Carbofuran results in decreased activity of protein:
- ACHE (PMID 15261450)

Interactions in context:
- Carbaryl promotes the reaction [Carbofuran results in decreased activity of ACHE protein] (PMID 19337507)
- Carbofuran promotes the reaction [Chlorpyrifos results in decreased activity of ACHE protein] (PMID 19337507)
- Carbofuran promotes the reaction [Diazinon results in decreased activity of ACHE protein] (PMID 19337507)
- Carbofuran promotes the reaction [Malathion results in decreased activity of ACHE protein] (PMID 19337507)
- Carbofuran results in increased activity of [Carbaryl results in decreased activity of ACHE protein] (PMID 19337507)
- Chlorpyrifos promotes the reaction [Carbofuran results in decreased activity of ACHE protein] (PMID 19337507)
- Diazinon promotes the reaction [Carbofuran results in decreased activity of ACHE protein] (PMID 19337507)
- Malathion promotes the reaction [Carbofuran results in decreased activity of ACHE protein] (PMID 19337507)
